pterostilbene
Rattus norvegicus, Comparative Toxicogenomics Database, MeSH C107773

Pterostilbene results in decreased expression of protein:
- Ccnd1, Ccne1, Cdk2, Cdk4, Pcna, Rb1 (PMID 20398797)

Interactions in context:
- [Dietary Sucrose co-treated with Dietary Fats co-treated with pterostilbene] affects the activity of ACOX1 protein (PMID 25083823)
- [Dietary Sucrose co-treated with Dietary Fats co-treated with pterostilbene] affects the activity of CPT1A protein (PMID 25083823)
- [Dietary Sucrose co-treated with Dietary Fats co-treated with pterostilbene] affects the activity of FASN protein (PMID 25083823)
- pterostilbene binds to and results in increased activity of PPARA protein (PMID 15853379)
